Ligand: TNFRSF11B
Organism: Homo sapiens
Protein name: Tumor necrosis factor receptor superfamily member 11B

Receptors in cell-cell communication lists:
1. TNFSF10 (Tumor necrosis factor ligand superfamily member 10): listed by Baccin 2019 (via LIANA), OmniPath ligrecextra; most lists have ligand and receptor the other way round; PMID 12221720, 9520411
2. TNFSF11 (Tumor necrosis factor ligand superfamily member 11): listed by HPMR (via LIANA), Qiao 2014; most lists have ligand and receptor the other way round
3. VTN (Vitronectin): listed by NicheNet v1, Qiao 2014; most lists have ligand and receptor the other way round; predicted
4. ACE2 (Angiotensin-converting enzyme 2): listed by Cellinker (via LIANA)
5. ARMH4 (Armadillo-like helical domain-containing protein 4): listed by Cellinker (via LIANA)
6. GPC6 (Glypican-6): listed by Cellinker (via LIANA)
7. NRP1 (Neuropilin-1): listed by Cellinker (via LIANA)
8. NRXN2 (Neurexin-2): listed by Cellinker (via LIANA)
9. NRXN3 (Neurexin-3): listed by Cellinker (via LIANA)
10. PCDHAC1 (Protocadherin alpha-C1): listed by Cellinker (via LIANA)
11. TNFRSF11A (Tumor necrosis factor receptor superfamily member 11A): listed by NicheNet v1; predicted